Pathway figure: NLRP3 inflammasome pathway
Paper: Schnitzler’s syndrome - a novel hypothesis of a shared pathophysiologic mechanism with Waldenström’s disease. FS van Leersum, et al. Orphanet J Rare Dis. 2019;14:151. PMC6589170, F1
Text mining of the figure suggests these Homo sapiens genes: TLR4, MYD88, NLRP3, IL16

Caption: The NLRP3 inflammasome pathway. Here the role of MYD88 as a downstream adaptor molecule in the toll-like receptors and IL-1 receptors is shown in the NLRP3 inflammasome pathway. It has already been proven that MYD88 can cause an induction of NF-κβ which is of importance for the survival of Waldenström’s macroglobulinemia cells. MYD88 serves however hypothetically as a mutual factor in the pathophysiology of MGUS or WD and Schnitzler’s syndrome due to its relation with NF-κβ, NLRP3 and the inflammasome. Furthermore, the increased activity of the inflammasome as seen in Schnitzler’s syndrome might theoretically – via IL1-receptors and MYD88 - increase the dysregulation in the NF-κβ pathway influencing the MGUS or WD
